Foxo6 (forkhead box O6)
Mus musculus, PhosphoSitePlus regulatory sites

Protein type: DNA-binding
UniProt: Q70KY4

Modified sites with a known effect (2):
- T26 phosphorylation: QSRPRSCtWPLPQPD | function: intracellular localization | process: transcription, inhibited | note: Mediates growth factor sensitivity and inhibition transcriptional activity independent of translocation. ; nuclear export | PMID 12857750; 15987244
- S184 phosphorylation: TPRRRAVsMDNGAKF | function: molecular association, regulation; intracellular localization | process: transcription, induced; transcription, inhibited; transcription, altered | other binding: DNA (disrupted) | PMID 12857750; 15987244; 34082382
